References for The Tumor-associated Calcium Signal Transducer 2 (TACSTD2) Family (TC 8.A.237)
============================================================

Huang, P.H., T.Y. Yang, C.W. Yeh, S.M. Huang, H.C. Chang, Y.F. Hung, W.C. Chu, K.H. Cho, T.P. Lu, P.H. Kuo, L.J. Lee, L.W. Kuo, C.C. Lien, and H.J. Cheng. (2022). Involvement of a BH3-only apoptosis sensitizer gene Blm-s in hippocampus-mediated mood control. Transl Psychiatry 12: 411.
Khandia, R., A. Ali Khan, A. Alexiou, S.N. Povetkin, and M.N. Verevkina. (2022). Codon Usage Analysis of Pro-Apoptotic Bim Gene Isoforms. J Alzheimers Dis 86: 1711-1725.
Koltai, T. and L. Fliegel. (2023). The Relationship between Trop-2, Chemotherapeutic Drugs, and Chemoresistance. Int J Mol Sci 25:.